Automatic matches of the figure's words to Homo sapiens gene names (unchecked): TNF, RELB, REL, TNFRSF1A, RELA, NFKB1, NFKB2, IKBKB, CHUK, IKBKG

Caption: NF-κB is held in the latent state in the cytoplasm by its inhibitor IκB. When TNFα binds to the TNF receptor (TNFR), IκB kinase (IKK) gets activated and phosphorylates the inhibitor of NF-κB (IκB) that is subsequently ubiquitinated and degraded. The free NF-κB enters the nucleus where it regulates the transcription of several genes. Among them is the gene for IκB that is up regulated by NF-κB. The synthesized IκB, on binding to NF-κB, promotes its export to the cytoplasm and holds it in latent state thus forming a negative feedback loop.
Paper: MicroRNAs Modulate the Dynamics of the NF-κB Signaling Pathway. Candida Vaz, et al. PLoS One. 2011;6(11):e27774. PMC3219691, F1
Pathway figure: MicroRNAs Modulate the Dynamics of the NFKB Signaling Pathway
